KDM3B (lysine (K)-specific demethylase 3B)
Signalling relations curated in SPIKE. Organism: Homo sapiens.

Downstream: KDM3B regulates (effect not stated) H3 by demethylation, acting on H3C7 [Allis 2007, PMID 18022353]
Interacts with: ZNF512B (Y2H) [PMID 15231748]